Molybdopterin biosynthesis in Yersinia enterocolitica serotype O:8 / biotype 1B (strain NCTC 13174 / 8081)

Class: Cofactor biosynthesis

Member: Cyclic pyranopterin monophosphate synthase, gene moaC (YE2898), UniProt A1JSH7, EC 4.6.1.17
  (8S)-3',8-cyclo-7,8-dihydroguanosine 5'-triphosphate = cyclic pyranopterin phosphate + diphosphate [RHEA:49580]
  Evidence for the pathway: by sequence model
